Type I IFN Triggers RIG-I/TLR3/NLRP3-dependent Inflammasome Activation in Influenza A Virus Infected Cells
Type I IFN Triggers RIG-I/TLR3/NLRP3-dependent Inflammasome Activation in Influenza A Virus Infected Cells. Julien Pothlichet, et al. PLoS Pathog. 2013 Apr;9(4):e1003256. PMC3623797, Figure 7

1) Upon IAV infection, RIG-I senses viral genomic RNA and triggers a type I interferon response through a MAVS/TRIM25/Riplet-dependent pathway. 2) Binding of type I interferon to IFNAR1 initiates a positive feedback loop that stimulates RIG-I/TLR3/NLRP3 expression. 3) This upregulation is necessary for RIG-I- and NLRP3-inflammasome assembly, cleavage of caspase 1 and, ultimately, mature IL-1β secretion. 4) RIG-I upregulation stimulates type I IFN and constitutes an additional positive feedback loop. 5) 1918 NS1 could form more prominent complexes with RIG-I than USSR NS1, and/or target other cellular component(s) involved in type I IFN signaling, to result in a stronger inhibition of RIG-I-dependent type I interferon response by NS1 from the highly virulent pandemic 1918 influenza strain. 1918 NS1 protein-mediated inhibition of the type I IFN response consequently decreases IL-1β secretion.

Text mining of the figure suggests these Homo sapiens genes: IFNAR1, NLRP3, TLR3, MAVS, TRIM25, IL1B
